Reduced complex sphingolipids leads to Affected folate transporter
Key event relationship 2695, AOP-Wiki
Upstream event: Reduced complex sphingolipids
Downstream event: Affected folate transporter

Part of:
- Ceramide synthase inhibition leading to neural tube defects (AOP 449)

Weight of evidence:
Folate transporter Folbp1 is a GPI-anchored protein, and sphingolipids were shown to be involved in endocytic trafficking of GPI-anchored proteins (Chatterjee et al., 2001). Marasas and colleagues proposed that a depletion of sphingolipids (due to the inhibition of ceramide synthases) could alter membrane microdomains enriched in cholesterol and sphingolipids, also called lipid rafts, thereby affecting the folate transporter Folbp1 trafficking and folate amounts available in maternal blood as well as in embryonic tissues (Gelineau-Van Waes et al., 2005; Marasas et al., 2004).

References:
Chatterjee, S., Smith, E.R., Hanada, K., Stevens, V.L., Mayor, S., 2001. GPI anchoring leads to sphingolipid-dependent retention of endocytosed proteins in the recycling endosomal compartment. EMBO J. 20, 1583–1592. https://doi.org/10.1093/emboj/20.7.1583
Gelineau-Van Waes, J., Starr, L., Maddox, J., Aleman, F., Voss, K.A., Wilberding, J., Riley, R.T., 2005. Maternal fumonisin exposure and risk for neural tube defects: Mechanisms in an in vivo mouse model. Birth Defects Res. Part A - Clin. Mol. Teratol. 73, 487–497. https://doi.org/10.1002/bdra.20148
Marasas, W.F.O., Riley, R.T., Hendricks, K.A., Stevens, V.L., Sadler, T.W., Gelineau-van Waes, J., Missmer, S.A., Cabrera, J., Torres, O., Gelderblom, W.C.A., Allegood, J., Martínez, C., Maddox, J., Miller, J.D., Starr, L., Sullards, M.C., Roman, A.V., Voss, K.A., Wang, E., Merrill, A.H., 2004. Fumonisins Disrupt Sphingolipid Metabolism, Folate Transport, and Neural Tube Development in Embryo Culture and In Vivo: A Potential Risk Factor for Human Neural Tube Defects among Populations Consuming Fumonisin-Contaminated Maize. J. Nutr. 134, 711–716. https://doi.org/10.1093/jn/134.4.711